EC 1.1.1.150: 21-hydroxysteroid dehydrogenase (NAD+) (BRENDA)
Reaction: pregnan-21-ol + NAD+ = pregnan-21-al + NADH + H+
Class: Oxidoreductases > Acting on the CH-OH group of donors > With NAD+ or NADP+ as acceptor

Protein:
- Bos taurus, Eggerthella lenta [Holland 1989]
- retinol dehydrogenase isoform RDH12; Mus musculus [Keller 2007]
- retinol dehydrogenase isoforms RDH12 and RDH13; Homo sapiens [Keller 2007]
- sheep; Ovis aries aries [Monder 1965, Orr 1975a, Orr 1975b]

Substrates and products:
- contrary to the human enzyme, dihydrotestosterone is not a substrate for mouse retinol dehydrogenase isoform RDH12; Mus musculus [Keller 2007]
- 11beta,17-dihydroxy-pregn-4,11-diene-3,20,21-trione + NADH -> 11beta,17,21-trihydroxy-pregn-4,11-diene-3,20-dione + NAD+ (i.e. 21-dehydro-delta1-cortisol, only NAD dehydrogenase II; product: i.e. 21-hydroxy-delta1-cortisol); Ovis aries aries [Monder 1965]
- 11beta,17-dihydroxy-pregn-4-ene-3,20,21-trione + NADH -> 11beta,17,21-trihydroxy-pregn-4-ene-3,20-dione + NAD+ (i.e. 21-dehydrocortisol, transfer of the hydrogen to the 21-pro-S position of cortisol); Ovis aries aries [Orr 1975a, Orr 1975b]
- 11beta,17-dihydroxy-pregn-4-ene-3,20,21-trione + NADH -> 11beta,17,21-trihydroxy-pregn-4-ene-3,20-dione + NAD+ (product: i.e. cortisol); Ovis aries aries [Monder 1965]
- 11beta-hydroxy-pregn-4-ene-3,20,21-trione + NADH -> 11beta,21-dihydroxy-pregn-4-ene-3,20-dione + NAD+ (i.e. 21-dehydrocorticosterone, only NAD dehydrogenase II; product: i.e. 21-hydroxycorticosterone); Ovis aries aries [Monder 1965]
- 17-hydroxy-pregn-4-ene-3,11,20,21-tetraone + NADH -> 17,21-dihydroxy-pregn-4-ene-3,11,20-trione + NAD+ (i.e. 21-dehydrocortisone; product: i.e. cortisone); Ovis aries aries [Monder 1965]
- 17-hydroxy-pregn-4-ene-3,20,21-trione + NADH -> 17,21-dihydroxy-pregn-4-ene-3,20-dione + NAD+ (i.e. 21-dehydro-11-deoxycortisol, only NAD dehydrogenase II; product: i.e. 21-hydroxy-11-deoxycortisol); Ovis aries aries [Monder 1965]
- 5beta-pregnane-3alpha,21-diol-20-one + NAD+ -> 5beta-pregnane-3alpha-ol-20,21-dione + NADH + H+ (selective for the pro-S position); Bos taurus, Eggerthella lenta [Holland 1989]
- dihydrotestosterone + NADH -> androstanediol + NAD+ (substrate for retinol dehydrogenase isoform RDH12, no substrate for isoform RDH13); Homo sapiens [Keller 2007]
- pregn-4-ene-3,20,21-trione + NADH -> 21-hydroxy-pregn-4-ene-3,20-dione + NAD+ (i.e. 21-dehydro-11-deoxycorticosterone, only NAD dehydrogenase II; product: i.e. 21-hydroxy-11-deoxycorticosterone); Ovis aries aries [Monder 1965]

Cofactors:
- NADH; Ovis aries aries [Monder 1965, Orr 1975a, Orr 1975b]

Inhibitors (-):
- Ag+ (complete inhibition of NAD dehydrogenase II at 0.018 mM); Ovis aries aries [Monder 1965]
- Hg2+ (40% inhibition of NAD dehydrogenase II at 0.004 mM); Ovis aries aries [Monder 1965]
- NAD+ (NAD dehydrogenase II, competitive inhibition); Ovis aries aries [Monder 1965]
- NADP+ (NAD dehydrogenase II, competitive inhibition); Ovis aries aries [Monder 1965]
- p-mercuribenzoate (79% inhibition of NAD dehydrogenase II at 0.014 mM); Ovis aries aries [Monder 1965]

KM:
- 0.01 mM for NADH (NAD dehydrogenase I); Ovis aries aries [Monder 1965]
- 0.048 mM for NADH (NAD dehydrogenase II); Ovis aries aries [Monder 1965]
- 0.105 mM for 11beta-hydroxy-pregn-4-ene-3,20,21-trione (NAD dehydrogenase II); Ovis aries aries [Monder 1965]
- 0.111 mM for 17-hydroxy-pregn-4-ene-3,20,21-trione (NAD dehydrogenase II); Ovis aries aries [Monder 1965]
- 0.172 mM for 11beta,17-dihydroxy-pregn-4,11-diene-3,20,21-trione (NAD dehydrogenase II); Ovis aries aries [Monder 1965]
- 0.174 mM for pregn-4-ene-3,20,21-trione (NAD dehydrogenase II); Ovis aries aries [Monder 1965]
- 0.182 mM for 11beta,17-dihydroxy-pregn-4-ene-3,20,21-trione; Ovis aries aries [Monder 1965]
- 0.221 mM for 17-hydroxy-pregn-4-ene-3,11,20,21-tetraone; Ovis aries aries [Monder 1965]

Localisation:
- endoplasmic reticulum; Mus musculus [Keller 2007]
- endoplasmic reticulum (isoform RDH12); Homo sapiens [Keller 2007]
- mitochondrion (isoform RDH13); Homo sapiens [Keller 2007]

Source tissue:
- liver; Ovis aries aries, Bos taurus [Orr 1975a, Orr 1975b, Holland 1989]
- liver (2 isoenzymes: NAD dehydrogenase I and II); Ovis aries aries [Monder 1965]

pH optimum:
- 6.2 (NAD dehydrogenase II); Ovis aries aries [Monder 1965]
- 6.9 (NAD dehydrogenase I); Ovis aries aries [Monder 1965]

Thermal stability:
- 56 °C (30% loss of activity in 5 min, NAD dehydrogenase I more heat resistant than NAD dehydrogenase II); Ovis aries aries [Monder 1965]

Cloning:
- expression in HeLa cell and 293T cell; Mus musculus, Homo sapiens [Keller 2007]

Purification:
- to homogeneity, gel filtration, starch block electrophoresis; Ovis aries aries [Monder 1965]

References:
[Monder 1965] Monder, C.; White, A. The 21-hydroxysteroid dehydrogenases of liver. A nicotinamide adenine dinucleotide phosphate dehydrogenase and two nicotinamide adenine dinucleotide dehydrogenases (1965), J. Biol. Chem., 240, 71-77.
[Orr 1975a] Orr, J.C.; Monder, C. The stereospecificity of the enzymatic reduction of 21-dehydrocortisol by NADH (1975), J. Biol. Chem., 250, 7547-7553.
[Orr 1975b] Orr, J.C.; Monder, C. The stereochemistry of enzymatic reduction of 21-dehydrocortisol to cortisol (1975), J. Steroid Biochem., 6, 297-299.
[Holland 1989] Holland, H.L.; Ninniss, R.W.; Brown, F.M. Stereochemistry of hydrogen loss during C-21 dehydroxylation of tetrahydrodeoxycorticosterone by Eubacterium lentum (1989), Can. J. Chem., 67, 1590-1595.
[Keller 2007] Keller, B.; Adamski, J. RDH12, a retinol dehydrogenase causing Lebers congenital amaurosis, is also involved in steroid metabolism (2007), J. Steroid Biochem. Mol. Biol., 104, 190-194.